Organism: Homo sapiens
Source: miRTarBase
Content: experimentally tested microRNA to target interactions; genes are those of the organism named

Repressed targets with strong evidence (56):
- VDAC1 (voltage dependent anion channel 1): In situ hybridization, Luciferase reporter assay, qRT-PCR, Western blot (site UAGCCCUCCAGGUUAAAGUUGAUUCAGCUUUA, GGCCCCUUUGAGAUGCCAGGUUUC); Immunoblot, Luciferase reporter assay, qRT-PCR, Western blot (site CAGCUUU, GUCGAAA); Luciferase reporter assay, qRT-PCR, Western blot (site GGUUAAAGUUGAUUCAGCUUUA, GGUUAAAGUUGAUUGUCGAAAA); qRT-PCR, Western blot (site GGUUAAAGUUGAUUCAGCUUUA, GGUUAAAGUUGAUUCGUGUAUA); PMID 27761954, 27304056, 27229534, 26472185
- CTNNB1 (catenin beta 1): qRT-PCR, Western blot; Luciferase reporter assay, qRT-PCR, Western blot; PMID 28105205, 28356931
- PDCD4 (programmed cell death 4): Luciferase reporter assay, qRT-PCR, Western blot (site GACUGGUUUAUACAAGCUUUAU); PMID 27279541
- CDK6 (cyclin dependent kinase 6): Luciferase reporter assay, Microarray, qRT-PCR, Western blot; PMID 27559432
- SUZ12 (SUZ12 polycomb repressive complex 2 subunit): Immunofluorescence, Luciferase reporter assay, Western blot; PMID 27582550
- AKT3 (AKT serine/threonine kinase 3): Luciferase reporter assay, Western blotting, Immunohistochemistry (IHC), qRT-PCR (site AUUGAAUUACCUCCCUGUAGCUUUAUAGU); PMID 33833996
- HMGB1 (high mobility group box 1): Luciferase reporter assay, qRT-PCR, Western blot; PMID 28317284
- VEGFA (vascular endothelial growth factor A): Western blot; PMID 26837315
- FH (fumarate hydratase): Luciferase reporter assay, qRT-PCR, Western blot; PMID 26753959
- NPR1 (natriuretic peptide receptor 1): Luciferase reporter assay, Western blot (site GAGGAAAGAAACUUGCAGCUUUA, GGACUCAUGUGCAGUCAGCUUUU); PMID 22134529
- ESRRG (estrogen related receptor gamma): Luciferase reporter assay, Western blot; PMID 25736597
- ITGB3 (integrin subunit beta 3): Luciferase reporter assay, qRT-PCR, Western blot (site CCAUCCCCUCAACCCAGCUAUG); Immunofluorescence, Luciferase reporter assay, Western blot (site AA-CCAGCUUU, UU-GGUCGAAA); PMID 24443232, 25924850
- NRP1 (neuropilin 1): Luciferase reporter assay, qRT-PCR, Western blot (site UCGGACUCAUGUGCAGUCAGCUUUU, CUGUAGCCUCAGUACUGGUGUAGUGUGUCAGCUCUG); PMID 24114198
- MAPK1 (mitogen-activated protein kinase 1): Luciferase reporter assay (site cucgcaugacuguuacagcuuuc, cucgcaugacuguuacacgaaac); PMID 23196978
- PIK3CA (phosphatidylinositol-4,5-bisphosphate 3-kinase catalytic subunit alpha): Luciferase reporter assay, Western blotting, qRT-PCR; PMID 34194551
- PICSAR (P38 inhibited cutaneous squamous cell carcinoma associated lincRNA): Luciferase reporter assay; PMID 26539909
- AQP1 (aquaporin 1 (Colton blood group)): Luciferase reporter assay (site gauUCCUCUCAUUUCCAGCUUcu); PMID 20628061
- YWHAZ (tyrosine 3-monooxygenase/tryptophan 5-monooxygenase activation protein zeta): Luciferase reporter assay, qRT-PCR (site CUACUUUCUCUA...CAGCUUUU, CUACUUUCUCUA...CUGGUAUUU); PMID 27229534
- AQP4 (aquaporin 4): Luciferase reporter assay (site  UUGCCCCAUAAGAGCAGUAGCUUUU); PMID 20628061
- TFRC (transferrin receptor): Luciferase reporter assay (site TTTAGGCAGCAGCTTTTCAGCTTTTAATACAGGG); Luciferase reporter assay; Luciferase reporter assay, Northern blot, flow (site AUGUCUUUAGGCAGCAGCUUUU, AUGUCUUUAGGCAGCAGCUUUUA); Luciferase reporter assay, Northern blot, flow, Other; PMID 18523662, 19164563, 19135902, 20029422
- POLR3D (RNA polymerase III subunit D): TaqMan miRNA assay/RT-PCR, TaqMan miRNA assay, qRT-PCR (site TTCGCCCTCTCAACCCAGCTTTT); PMID 18852463
- IGF1R (insulin like growth factor 1 receptor): Luciferase reporter assay; CLASH, Luciferase reporter assay, westernblotting, qrt-pcr, microarray; PMID 24161401, 33430962
- FAS (Fas cell surface death receptor): Luciferase reporter assay, qRT-PCR, Western blot; PMID 27277534
- HSPB6 (heat shock protein family B (small) member 6): Luciferase reporter assay; PMID 19380620
- RUNX2 (RUNX family transcription factor 2): Luciferase reporter assay, qRT-PCR, Western blot (site AAUGCCUCUAACACAGCUUUG); Luciferase reporter assay, qRT-PCR, Western blot (site TCTATTACTTAAGTAGAAGGA); PMID 27965096, 33505960
- NFATC3 (nuclear factor of activated T cells 3): Luciferase reporter assay, qRT-PCR, Western blot; PMID 25159093
- NOD2 (nucleotide binding oligomerization domain containing 2): Luciferase reporter assay, qRT-PCR, Western blot; PMID 26752466
- NGB (neuroglobin): Luciferase reporter assay, Western blotting, qRT-PCR (site AUAAAGAGAAAGAGCAGCUUUA); PMID 34584546
- CD274 (CD274 molecule): Luciferase reporter assay, Western blotting, Microarray, Immunofluorescence, qRT-PCR; PMID 32929059
- CANX (calnexin): Luciferase reporter assay, Western blotting, qRT-PCR, RNA-seq, CLASH (site UAUUUCCUCAGAUCCCCAGCUUUC//CCCUGCAUAAUGUUAAGCUUUA); PMID 34914716
- ARPP19 (cAMP regulated phosphoprotein 19): Luciferase reporter assay, qRT-PCR, Western blot (site UCAUUUGAGACUGACAGCUUUG, CCUUAAACCUGUUUCAGUUUA); PMID 25736597
- RAC1 (Rac family small GTPase 1): Immunoblot, Immunohistochemistry, Luciferase reporter assay, qRT-PCR; PMID 24265291
- USP14 (ubiquitin specific peptidase 14): GFP reporter assay, qRT-PCR, Western blot; PMID 27448976
- AR (androgen receptor): Luciferase reporter assay; PMID 27216188
- RAB11A (RAB11A, member RAS oncogene family): Luciferase reporter assay, qRT-PCR, Western blot; PMID 26609479
- KITLG (KIT ligand): Luciferase reporter assay, qRT-PCR, Western blot (site GCUUCAUAAAUGAAGCAGCUUUA, GCUUCAUAAAUGAAGCAAAGUUA); PMID 27896428
- BANP (BTG3 associated nuclear protein): ChIP-seq, Luciferase reporter assay, qRT-PCR, Western blot (site AUUUUUCUGUUUAAACAGCUUUU); PMID 23876508
- VIM (vimentin): GFP reporter assay, qRT-PCR, Western blot; PMID 27448976
- SMG1 (SMG1 nonsense mediated mRNA decay associated PI3K related kinase): Luciferase reporter assay, Western blotting, qRT-PCR, Flow cytometry (site acucuuaaugagaaaAGCUUUa); PMID 34784955
- TGFBR2 (transforming growth factor beta receptor 2): Luciferase reporter assay, Western blotting, Immunofluorescence, qRT-PCR; PMID 33430962
- MCL1 (MCL1 apoptosis regulator, BCL2 family member): Luciferase reporter assay; Flow, Immunohistochemistry, Microarray, Northern blot, qRT-PCR, Western blot (site ACCUGUUCUUACAGCUUUU); Luciferase reporter assay, Other, Flow, Immunohistochemistry, Microarray, Northern blot, qRT-PCR, Western blot; PMID 19096009, 24136787, 19070389
- RAB14 (RAB14, member RAS oncogene family): Immunohistochemistry, Luciferase reporter assay, qRT-PCR, Western blot (site UUAAUAGCUUUAU, ACCCACAGCUUUA); PMID 27994670
- PBX3 (PBX homeobox 3): Luciferase reporter assay, qRT-PCR, Western blot (site GUAGCCCACCAUCUACAGCUUUA, CCACCAAUCAAAACACAGCUUUA); Luciferase reporter assay (site GUAGCCCACCAUCUACAGCUUUA, GUAGCCCACCAUCUAGUCGAAAA); Immunohistochemistry, Luciferase reporter assay, qRT-PCR, Western blot (site GUAGCCCACCAUCUACAGCUUUA, GUAGCCCACCAUCUAGUCGAAAA); Luciferase reporter assay, qRT-PCR, Western blot (site uaGCCCAC); PMID 28404547, 27086852, 28288874, 31662823
- IL4 (interleukin 4): Luciferase reporter assay, Western blotting, qRT-PCR; PMID 31432141
- MTDH (metadherin): Immunohistochemistry, Luciferase reporter assay, qRT-PCR, Western blot, Chromogenic in situ hybridization (site AAAACUAGAGUCAGACAGCUUUA, GCCUUAUUAAUGGACAGCUUUC); PMID 27229534
- BMI1 (BMI1 proto-oncogene, polycomb ring finger): Luciferase reporter assay, qRT-PCR, Western blot (site AUCUUCAUGCCAUUACAGCUUUC); PMID 25171860
- CRKL (CRK like proto-oncogene, adaptor protein): Luciferase reporter assay, qRT-PCR, Western blot; PMID 28255248
- ARF1 (ARF GTPase 1): Luciferase reporter assay, Western blot (site TA TGCAATATTACT CAGCTTTT, T ATGCAATATTACTGTCGAAAT); PMID 24084574
- XBP1 (X-box binding protein 1): CLASH, luciferasereporterassay, westernblotting, qrt-pcr (site AACUACAGCUUU); PMID 34112145
- TRPC5 (transient receptor potential cation channel subfamily C member 5): Luciferase reporter assay, qRT-PCR, Western blot; PMID 25159093
- FOXM1 (forkhead box M1): Luciferase reporter assay, Immunohistochemistry, qRT-PCR, Western blot (site CAAGUCAGCUUUC, CAAGUGUCGAAAC); PMID 27086911
- GNAI1 (G protein subunit alpha i1): Luciferase reporter assay, Western blot, Immunohistochemical (IHC) staining; PMID 23691483
- HOXA10 (homeobox A10): Luciferase reporter assay, qRT-PCR, Western blot (site CAGCUUU); PMID 26741129
- ABCG2 (ATP binding cassette subfamily G member 2 (JR blood group)): Luciferase reporter assay, Western blot; PMID 28008607
- MYC (MYC proto-oncogene, bHLH transcription factor): Luciferase reporter assay, qRT-PCR, Western blot; PMID 28243124
- PTEN (phosphatase and tensin homolog): Luciferase reporter assay; Luciferase reporter assay, Western blotting, qRT-PCR (site CAGCAUCAAAUGUUUCAGCUUUA//UUCAUAUUGGUUGGUAGCUUUAA); PMID 24161401, 35813857

Tested and not found to be a functional target (1):
- TAC1 (tachykinin precursor 1): Luciferase reporter assay; PMID 17855557

Weak evidence from CLASH, PMID 23622248 (465):
ABCF2, ABHD16A, ABLIM1, ACTB, ACTG1, ACTN4, ADCY1, ADISSP, AGO1, AK2, ALKBH6, AMELX, ANKHD1, ANKRD39, ANKRD52, ANP32A, ANP32B, ANXA11, ARF3, ARHGAP17, ARHGAP26, ARHGEF2, ARL9, ASCC2, ATF7IP,
ATP1A1, ATP5F1B, ATP6V1B2, ATP7A, ATPAF2, ATXN1, ATXN7L3B, AUP1, AXIN1, BCOR, BET1L, BLTP2, BRD4, BTRC, BYSL, CABIN1, CALM3, CALR, CALU, CANT1, CAPN15, CAPNS1, CBX5, CCND2, CCNI,
CCT3, CD44, CDC42SE1, CDCA3, CDK2AP2, CDK4, CDKN2A, CDS2, CHD1L, CKB, CLDN12, CLN6, CLUH, CMAS, COG5, COMMD4, COTL1, COX6B1, CPD, CPEB3, CSDE1, CSE1L, CTNNAL1, CTNNBL1, CTNS,
CTPS1, CYBA, CYLD, CYTH3, DCAF11, DCLRE1B, DCP2, DENND4B, DHRSX, DIAPH1, DNAJB5, DNAJB9, DNAJC14, DOK3, DPP3, DPYSL2, DR1, DTX3, DUSP8, DVL3, DYRK1B, EAF1, EARS2, ECH1, ECPAS,
EDC3, EEF2, EEIG1, EIF2B3, EIF3C, EIF3F, EIF3J, EIF3L, EIF4G1, ENPEP, EP400, EPB41, EPHA4, EPM2AIP1, ERC1, EWSR1, EXT1, EZH2, FAM234A, FBXO31, FHL3, FKBP1A, FLAD1, FLOT1, FMO1,
FOXP1, FRAT2, G3BP1, GAPDH, GART, GGA1, GHSR, GLUL, GNAS, GOLM1, GORASP2, GPN1, GPT2, GRK6, GRWD1, GTF3C4, H1-1, H1-4, H2AC18, H2AX, H2BC11, H2BC12, H2BC13, H2BC17, H2BC4,
H2BC9, H3C10, H3C15, H3C2, H4C15, HAUS6, HES6, HNF1A, HNRNPUL1, HOXB8, HSD17B10, HSP90AB1, HSPA4, HSPA8, HSPA9, HUWE1, IDH3G, IFFO2, IGF2BP1, IGF2BP3, IKBIP, ILF3, IMP4, INO80D, INTS11,
INTS3, IRF2BP2, ISYNA1, ITM2B, IVNS1ABP, KCTD7, KDELR1, KDM5C, KMT2A, KMT2C, KMT2D, KPNB1, LAMA5, LITAF, LMNB1, LONP2, LRCH3, LSM12, MAN2A1, MAPK8IP3, MARCHF4, MARK2, MCM4, MCRS1, MDH2,
MED12, MED23, MED24, MED26, MEF2D, MEOX2, MET, METTL17, MIF, MLX, MMS22L, MOCS1, MPI, MRPL9, MRPS5, MT-CO1, MT-CO2, MT-CO3, MT-ND1, MT-ND4, MT-ND5, MYO1D, MYO5C, MYO6, NANOG,
NCAPD3, NCOR1, NDUFA3, NECTIN2, NEO1, NET1, NIT2, NOC4L, NOS1AP, NPEPPS, NPLOC4, NPM1, NQO2, NRBP1, NRF1, NSFL1C, NT5C, NT5C3A, NUDT21, NXT1, NXT2, OAZ1, OCRL, OPA1, ORAI2,
ORC1, OTUD1, P4HA1, PACS1, PAF1, PAICS, PAK1, PANK3, PAPOLA, PCBP2, PDHX, PDLIM1, PDSS1, PFDN6, PFKM, PIGP, PIP4K2B, PITX1, PKM, PLCD3, PLD3, PLS1, PLS3, PNN, POLR2A,
POLR2F, POLR3E, POM121, POP1, PPIA, PPIAL4G, PPIF, PPIL1, PPIL4, PPP1R14A, PPP1R7, PPP4C, PPT1, PRDX3, PRDX6, PRMT5, PROSER1, PRR12, PRR14L, PRRC2C, PSMD10, PSMD11, PSMF1, PSRC1, PTP4A2,
PTPN11, PTPN9, PTTG1, PYGO2, R3HDM1, RAB2A, RAB5IF, RAD23A, RALY, RAN, RANBP6, RBM38, RELA, REPIN1, RERE, RFX7, RITA1, RNF10, RNF103, RNF125, RNF130, RNF216, RNF41, RPAP1, RPL13A,
RPL27, RPL30, RPL36, RPL7A, RPL8, RPL9, RPLP1, RPRD2, RPS12, RPS16, RPS17, RPS27, RPS4X, RPS6KA3, RTL8A, RTN4, SACK1G, SALL1, SAMD4B, SATB2, SBF1, SCAF1, SDHC, SEC14L1, SEC24A,
SENP3, SEPTIN1, SETD1A, SETD3, SF1, SF3B3, SH3GL1, SINHCAF, SIX4, SLC16A1, SLC2A1, SLC49A4, SLC6A8, SMARCAD1, SMARCC2, SMC1A, SMUG1, SNRNP48, SNRPB, SNRPD2, SNRPG, SORBS1, SPEN, SPRY3, SPRYD4,
SRCAP, SRF, SRM, SRP68, SRRM2, STOML2, SUPV3L1, SYF2, SYNGR2, SYNJ2BP, TAF15, TBC1D14, TCF3, TCP1, TDP1, TEAD1, TFAP2A, TJAP1, TMCO6, TMEM101, TMEM51, TMEM64, TMEM98, TMPO, TMT1A,
TMTC1, TNRC6A, TNRC6B, TOB2, TOE1, TONSL, TOP3A, TPI1, TRAF4, TRIM14, TSC1, TSC22D2, TSPAN9, TSPYL2, TUB, TUBA1B, TUBB, TUBGCP2, UBA52, UBAP2, UBAP2L, UBE2G1, UBQLN4, ULK1, UNC13D,
UNC5A, UQCC2, USF2, USP16, USP22, USP42, USPL1, VAV2, VCL, VDAC2, VKORC1, VOPP1, WARS1, WBP1L, WDR13, WDR77, WNK1, XPO6, YPEL2, YRDC, YWHAE, ZC3H4, ZEB2, ZFAND5, ZFP37,
ZFP64, ZIC2, ZNF155, ZNF275, ZNF282, ZNF318, ZNF432, ZNF436, ZNF462, ZNF496, ZNF600, ZNF607, ZNF646, ZNF710, ZNRD2

Weak evidence from ELISA, Immunofluorescence, qRT-PCR, PMID 32506013 (1):
SIRT4

Weak evidence from HITS-CLIP, PMID 19536157 (5):
- EIF2B5 (eukaryotic translation initiation factor 2B subunit epsilon)
- HSPA4L (heat shock protein family A (Hsp70) member 4 like)
- PCMTD1 (protein-L-isoaspartate (D-aspartate) O-methyltransferase domain containing 1)
- RPS6KA1 (ribosomal protein S6 kinase A1)
- SWAP70 (switching B cell complex subunit SWAP70)

Weak evidence from HITS-CLIP, PMID 23706177 (1):
ABCA2

Weak evidence from HITS-CLIP, PMID 23824327 (10):
- ORMDL2 (ORMDL sphingolipid biosynthesis regulator 2)
- MAK16 (MAK16 homolog)
- VPS13D (vacuolar protein sorting 13 homolog D)
- VPS45 (vacuolar protein sorting 45 homolog)
- TENT5B (terminal nucleotidyltransferase 5B)
- TMEM43 (transmembrane protein 43)
- FAM117B (family with sequence similarity 117 member B)
- C2CD2 (C2 calcium dependent domain containing 2)
- TP73 (tumor protein p73)
- ARL3 (ARF like GTPase 3)

Weak evidence from HITS-CLIP, PMID 28735896 (1):
THRB

Weak evidence from In situ hybridization, Microarray, PMID 25468268 (1):
- MMP9 (matrix metallopeptidase 9)

Weak evidence from PAR-CLIP, PMID 20371350 (4):
- ASB6 (ankyrin repeat and SOCS box containing 6)
- CRK (CRK proto-oncogene, adaptor protein)
- MRPS18B (mitochondrial ribosomal protein S18B)
- TNRC6C (trinucleotide repeat containing adaptor 6C)

Weak evidence from PAR-CLIP, PMID 21572407 (9):
- AIMP1 (aminoacyl tRNA synthetase complex interacting multifunctional protein 1)
- FBXO28 (F-box protein 28)
- GTPBP2 (GTP binding protein 2)
- MAPK1IP1L (mitogen-activated protein kinase 1 interacting protein 1 like)
- RIMOC1 (RAB7A interacting MON1-CCZ1 complex subunit 1)
- SRSF7 (serine and arginine rich splicing factor 7)
- YIPF6 (Yip1 domain family member 6)
- YOD1 (YOD1 deubiquitinase)
- ZNF267 (zinc finger protein 267)

Weak evidence from PAR-CLIP, PMID 22012620 (4):
SF3A3, ZNF451, SHLD1, ZNF148

Weak evidence from PAR-CLIP, PMID 22100165 (6):
ACP3 ACTBL2 CKS1B CREBRF EIF2A SYNM

Weak evidence from PAR-CLIP, PMID 22291592 (3):
- ITPRIPL2 (ITPRIP like 2)
- TAL1 (TAL bHLH transcription factor 1, erythroid differentiation factor)
- SLC25A12 (solute carrier family 25 member 12)

Weak evidence from PAR-CLIP, PMID 23446348 (6):
- FBXL13 (F-box and leucine rich repeat protein 13)
- KLHL15 (kelch like family member 15)
- NPM3 (nucleophosmin/nucleoplasmin 3)
- SYNCRIP (synaptotagmin binding cytoplasmic RNA interacting protein)
- MTRNR2L6 (MT-RNR2 like 6 (pseudogene))
- TPD52 (tumor protein D52)

Weak evidence from PAR-CLIP, PMID 23592263 (10):
- SLC38A2 (solute carrier family 38 member 2)
- SEMA7A (semaphorin 7A (JohnMiltonHagen blood group))
- IGF2 (insulin like growth factor 2)
- ARL10 (ARF like GTPase 10)
- TASOR2 (transcription activation suppressor family member 2)
- BCL7B (BAF chromatin remodeling complex subunit BCL7B)
- ZBTB33 (zinc finger and BTB domain containing 33)
- MAX (MYC associated transcriptional regulator X)
- GXYLT1 (glucoside xylosyltransferase 1)
- ARID5B (AT-rich interaction domain 5B)

Weak evidence from PAR-CLIP, PMID 23708386 (1):
- CTRC (chymotrypsin C)

Weak evidence from PAR-CLIP, PMID 24398324 (1):
- DCTN5 (dynactin subunit 5)

Weak evidence from PAR-CLIP, PMID 26701625 (3):
ADD1, PFN1, RBPJ

Weak evidence from PAR-CLIP, PMID 27292025 (4):
MTRNR2L8, ZNF394, MDK, ABHD12

microRNA: hsa-miR-320a
